Uqcc2 (MGI:MGI:1914517)
Organism: Mus musculus
Type: Gene Ontology causal activity model

Annotated activities:
- Uqcc2 has no recorded molecular function [GO_REF:0000015]
Other statements:
- Uqcc2 (located in mitochondrion) [PMID 18614015]